Relations of Homo sapiens UBD in Comparative Toxicogenomics Database, through Pathway Commons
Gene-to-gene relations here were derived automatically, often by joining two papers through a shared chemical. They need not mean that one gene acts on the other.

UBD is affected by 17beta-estradiol [PMID 17121429, 17404688, 20106945, 32145629]; 2,3,7,8-tetrachlorodibenzodioxine [PMID 20106945, 21632981, 26238291]; Arsenic [PMID 25304211]; Butylparaben [PMID 17121429]; CGP 52608 [PMID 28238834]; Delta(9)-tetrahydrocannabinol [PMID 18163980]; N-nitrosodimethylamine [PMID 17547211]; Silver [PMID 26014281]; aflatoxin B1 [PMID 20106945]; all-trans-retinoic acid [PMID 16951191, 23830798]; azathioprine [PMID 22623647]; benzo[a]pyrene [PMID 16269432, 20106945, 21632981, 22228805, 22316170, 26238291 and 1 more]; benzo[a]pyrene diol epoxide I [PMID 26238291]; bisphenol A [PMID 25181051, 30903817, 32145629]; copper(II) sulfate [PMID 19549813]; cyclosporin A [PMID 20106945, 21632981, 25562108, 27989131]; dibenz[a,h]anthracene [PMID 16269432]; dicrotophos [PMID 28302478]; ethanol [PMID 31059573]; gadodiamide [PMID 20959327]; malathion [PMID 37047231]; methotrexate [PMID 21678067]; methylparaben [PMID 17121429]; nickel sulfate [PMID 16780908]; paracetamol [PMID 26690555, 29067470].
UBD is affected by phenobarbital [PMID 19159669]; phenylmercury acetate [PMID 26272509]; progesterone [PMID 17404688]; quercetin [PMID 21632981]; quinolin-8-ol [PMID 21632981]; silicon dioxide [PMID 23806026, 25895662]; sodium arsenite [PMID 29301061]; tris(2-butoxyethyl) phosphate [PMID 29024780]; urethane [PMID 28818685]; valproic acid [PMID 25979313, 29154799]; zoledronic acid [PMID 24714768].
UBD is in a complex with RORA.